Regulated entity: DSN1
Type: protein
Organism: Homo sapiens
Identifier: Q9H410
Protein name: Kinetochore-associated protein DSN1 homolog

Curated causal relations that act on it:
1. AURKB (Aurora kinase B) down-regulates DSN1 by phosphorylation at Ser109 (KETNRRKsLHPIHQG), Ser100 (RQSWRRAsMKETNRR).
  Evidence (PMID 20471944; Homo sapiens): To determine whether the combinatorial regulation of the kmn network by aurora b observed in vitro is critical to controlling kinetochore-microtubule attachments in vivo, we next investigated the effect of the phosphomimetic (to aspartate) and nonphosphorylatable (to alanine) mutants of dsn1, knl1, and ndc80 in vertebrate cells. We predicted that both types of mutations in critical phosphorylation sites would affect chromosome segregation, since preventing the inactivation of inappropriately attached kinetochores by aurora b (in the nonphosphorylatable mutant) or constitutively inactivating this attachment (in the phosphomimetic mutant).
2. UBR2 (E3 ubiquitin-protein ligase UBR2) down-regulates the quantity of DSN1 by ubiquitination.
  Evidence (PMID 23408894; Homo sapiens): Mub1 and Ubr2 mediate Dsn1 ubiquitylation and degradation. The levels of WT Dsn1 were also increased in the mub1Delta and ubr2Delta strains, suggesting that Mub1 and Ubr2 mediate the degradation of WT Dsn1 protein.